Organism: Stenotrophomonas maltophilia (strain R551-3)

Member: 8-amino-7-oxononanoate synthase, gene bioF (Smal_3828), UniProt B4SM82, EC 2.3.1.47
  6-carboxyhexanoyl-[ACP] + L-alanine + H(+) = (8S)-8-amino-7-oxononanoate + holo-[ACP] + CO2 [RHEA:42288]
  Cofactors: pyridoxal 5'-phosphate
  Evidence for the pathway: by sequence model
Member: Pimeloyl-[acyl-carrier protein] methyl ester esterase, gene bioH (Smal_3829), UniProt B4SM83, EC 3.1.1.85
  6-carboxyhexanoyl-[ACP] methyl ester + H2O = 6-carboxyhexanoyl-[ACP] + methanol + H(+) [RHEA:42700]
  Location: Cytoplasm
  Function: The physiological role of BioH is to remove the methyl group introduced by BioC when the pimeloyl moiety is complete. It allows to synthesize pimeloyl-ACP via the fatty acid synthetic pathway through the hydrolysis of the ester bonds of pimeloyl-ACP esters.
  Evidence for the pathway: by sequence model

Sub-pathway: biotin from 7,8-diaminononanoate
Step 2 of 2: Biotin synthase, gene bioB (Smal_3827), UniProt B4SM81, EC 2.8.1.6
  (4R,5S)-dethiobiotin + (sulfur carrier)-SH + 2 reduced [2Fe-2S]-[ferredoxin] + 2 S-adenosyl-L-methionine = (sulfur carrier)-H + biotin + 2 5'-deoxyadenosine + 2 L-methionine + 2 oxidized [2Fe-2S]-[ferredoxin] [RHEA:22060]
  Cofactors: [4Fe-4S] cluster, [2Fe-2S] cluster
  Function: Catalyzes the conversion of dethiobiotin (DTB) to biotin by the insertion of a sulfur atom into dethiobiotin via a radical-based mechanism.
  Evidence for the pathway: by sequence model

Pathway: biotin biosynthesis (cofactor biosynthesis) in Stenotrophomonas maltophilia (strain R551-3).
